Relations of Homo sapiens RPL22L1 in Comparative Toxicogenomics Database, through Pathway Commons
Gene-to-gene relations here were derived automatically, often by joining two papers through a shared chemical. They need not mean that one gene acts on the other.

RPL22L1 has its expression controlled by INS [PMID 28628672]; NOG [PMID 27188386].
RPL22L1 has its state changed by AQP7 [PMID 11972053, 32406909]; AQP9 [PMID 11972053, 19341753, 32406909]; AS3MT [PMID 28537708, 32406909]; CTSL [PMID 23968587, 32406909]; GSTO1 [PMID 16930657, 32406909]; PNP [PMID 12928150, 19248796, 32406909]; SLCO1B1 [PMID 16479312, 32406909].
RPL22L1 is affected by 17beta-estradiol [PMID 23019147]; 3-isobutyl-1-methyl-7H-xanthine [PMID 28628672]; 4,4'-sulfonyldiphenol [PMID 28628672]; FR900359 [PMID 37730182]; Lactic Acid [PMID 30851411]; N(alpha)-methyl-L-tryptophan [PMID 31054353]; aflatoxin B1 [PMID 19770486, 22100608, 22484513, 23630614]; arsenite(3-) [PMID 32406909]; benzo[a]pyrene [PMID 19770486, 20106945, 21632981, 22610609, 25908611]; benzo[a]pyrene diol epoxide I [PMID 26238291]; bisphenol A [PMID 21786754, 28628672, 29275510, 29718440, 30903817, 37567409]; cadmium atom [PMID 35301059]; cyclosporin A [PMID 25562108]; deoxynivalenol [PMID 31863870]; dexamethasone [PMID 28628672]; dicrotophos [PMID 28302478]; disodium selenite [PMID 18175754]; dorsomorphin [PMID 27188386]; entinostat [PMID 26272509, 27188386]; formaldehyde [PMID 23649840]; hydrogen peroxide [PMID 20044591]; indometacin [PMID 28628672]; ivermectin [PMID 32959892]; methyl methanesulfonate [PMID 23649840]; ozone [PMID 35430440].
RPL22L1 is affected by paracetamol [PMID 21420995, 22230336]; perfluorononanoic acid [PMID 32588087]; progesterone [PMID 21540246]; ribonucleotide; silicon dioxide [PMID 25895662]; sodium arsenite [PMID 30528433, 34032870]; sodium dodecyl sulfate [PMID 31734321]; trichostatin A [PMID 24935251, 26272509, 27188386]; tris(2-butoxyethyl) phosphate [PMID 29024780]; valproic acid [PMID 23179753, 25979313, 26272509, 27188386, 29154799].
RPL22L1 is in a complex with G3BP1.